Organism: Rattus norvegicus
Source: PhosphoSitePlus regulatory sites

Modified sites with a known effect (3):
- S95 phosphorylation: NRTKNFEsGKNYKAT | domain SNAP-25 | function: molecular association, regulation; intracellular localization | process: exocytosis, altered | protein binding: STX17 (induced); STX1A (induced) | PMID 20967886; 33213278; 37057886
- S120 phosphorylation: NVVSKQPsRITNGQP | domain SNAP-25 | function: molecular association, regulation; intracellular localization | process: exocytosis, inhibited; exocytosis, altered | protein binding: STX17 (induced) | note: mediates the movem ent of SNAP-23 to internal locations and then its association with lysosomal membranes, SNAP-23 membrane association dynamics and subsequently MC degranulation | PMID 20967886; 29485121; 33213278
- S160 phosphorylation: ENLTQVGsILGNLKN | process: exocytosis, altered | PMID 20967886

Protein: Snap23 (synaptosome associated protein 23)
Protein type: Vesicle
UniProt: O70377
